MNXR153246: Core 2 acetylglucosaminyltransferase, Golgi apparatus

Reaction: UDP (MNXM1102128) + Core2 (MNXM1104657) = T antigen (core 1) (MNXM1104113) + UDP-N-acetyl-alpha-D-glucosamine (MNXM1104529)
Not balanced or not checked.
Compounds:
- UDP (MNXM1102128; chebi:58223), C9H11N2O12P2, charge -3, SMILES O=C1C=CN([C@@H]2O[C@H](COP(=O)([O-])OP(=O)([O-])[O-])[C@@H](O)[C@H]2O)C(=O)N1
- Core2 (MNXM1104657; biggM:core2), C22H37N2O15*, charge 0, SMILES [*]C1O[C@H](CO[C@@H]2O[C@H](CO)[C@@H](O)[C@H](O)[C@H]2NC(C)=O)[C@H](O)[C@H](O[C@@H]2O[C@H](CO)[C@H](O)[C@H](O)[C@H]2O)[C@H]1NC(C)=O
- T antigen (core 1) (MNXM1104113; biggM:T_antigen), C14H24NO10*, charge 0, SMILES [*]C1O[C@H](CO)[C@H](O)[C@H](O[C@@H]2O[C@H](CO)[C@H](O)[C@H](O)[C@H]2O)[C@H]1NC(C)=O
- UDP-N-acetyl-alpha-D-glucosamine (MNXM1104529; chebi:57705), C17H25N3O17P2, charge -2, SMILES CC(=O)N[C@H]1[C@@H](OP(=O)([O-])OP(=O)([O-])OC[C@H]2O[C@@H](N3C=CC(=O)NC3=O)[C@H](O)[C@@H]2O)O[C@H](CO)[C@@H](O)[C@@H]1O
EC numbers: 2.4.1.102 (beta-1,3-galactosyl-O-glycosyl-glycoprotein beta-1,6-N-acetylglucosaminyltransferase)

The same reaction in each source database:
- BiGG CORE2GTg (Core 2 acetylglucosaminyltransferase, Golgi apparatus): H+ + Core2 g + UDP C9H11N2O12P2 = T antigen (core 1) + UDP-N-acetyl-D-glucosamine
